Curated lipid reactions of one Arabidopsis thaliana enzyme (SwissLipids):

- 1,2-diacyl-3-O-[α-D-galactosyl-(1→6)-β-D-galactosyl]-sn-glycerol + H2O => a fatty acid + acyl-3-O-[α-D-galactosyl-(1→6)-β-D-galactosyl]-sn-glycerol + H+ [RHEA:48373]
- 1 H2O + 1 1,2-diacyl-3-beta-D-galactosyl-sn-glycerol => 1 Fatty acids + 1 H+ + 1 an acyl-3-O-(beta-D-galactosyl)-sn-glycerol [RHEA:57085]

The entry described above is At2g31690 (Phospholipase A1-Ialpha2, chloroplastic, Q9SIN9), Arabidopsis thaliana.